Type: protein
Organism: Homo sapiens

Targets:
[this protein] up-regulates Synaptic_plasticity (phenotype) (indirect). PMID 25882190
[this protein] up-regulates the activity of CDC42 as a guanine nucleotide exchange factor. PMID 32203420

Regulator: ARHGEF9
Identifier: O43307
Protein name: Rho guanine nucleotide exchange factor 9